Signaling within the developing limb bud relevant to etiologies of split-hand/foot malformation (SHFM) with possible associated hearing loss
Rare missense variant p.Ala505Ser in the ZAK protein observed in a patient with split-hand/foot malformation from a non-consanguineous pedigree. Christopher Ronald Funk, et al. J Int Med Res. 2020 Apr;48(4):0300060519879293. PMC7144677, F1

Signaling within the developing limb bud relevant to etiologies of split-hand/foot malformation (SHFM) with possible associated hearing loss. The figure is oriented from proximal (left) to distal (right). Blue font denotes signaling thought to occur within the apical ectodermal ridge. (ΔNp63α is a transcriptional regulator protein.) Types of SHFM associated with hearing loss in this pathway are listed in red. See Kantaputra and Carlson (2018) for a thorough review.

Candidate Homo sapiens genes, from OCR of the figure and alias matching: MAP3K20, CASP14, TP63, DLX6, DLX5, SEM1, ZP2
